danggui buxue decoction
Bos taurus, Comparative Toxicogenomics Database, MeSH C477279

Danggui buxue decoction binds to protein:
- ALB (PMID 17383242)
